# ASH1L (ASH1 like histone lysine methyltransferase)

Organism: Homo sapiens
Source: TRRUST v2
Content: regulatory links found by sentence-based text mining and checked by hand

Targets, direction not stated (2):
- TGFB1 (transforming growth factor beta 1): PMID 22488473
- TIMP1 (TIMP metallopeptidase inhibitor 1): PMID 22488473
